Reaction: 2-oxoglutarate (MNXM1368744) + a 5-formylcytosine in DNA (MNXM1562650) + O2 (MNXM735438) = CO2 (MNXM13) + a 5-carboxycytosine in DNA (MNXM1562649) + H(+) (MNXM1) + succinate (MNXM25)
Mass and charge balanced.

The same reaction in each source database:
- MetaCyc: a 5-formylcytosine in DNA + 2-oxoglutarate + dioxygen => a 5-carboxycytosine in DNA + succinate + CO2 + H+

Names: methylcytosine dioxygenase
EC numbers: 1.14.11.80 (methylcytosine dioxygenase)
Source identifiers: MetaCyc RXN-23270
MetaNetX MNXR199930
